# CCL4
Type: peptide

Targets:
- CCR1 [CCR1] (antagonist, selective; pKi 7.1-7.8; human; PMID 12381680, 8530354)
- CCR5 [CCR5] (agonist, full agonist, selective; pKi 9.4-9.6; human; PMID 16298345, 9790730)